SFL1 (SGD:S000005666)
GO-CAM causal activity model. Organism: Saccharomyces cerevisiae S288C.

Annotated activities:
- SFL1 has DNA-binding transcription factor activity, RNA polymerase II-specific; input SSN2 [physical interaction: PMID 9755175]
- SFL1 has DNA-binding transcription factor activity, RNA polymerase II-specific; input CYC8 [physical interaction: PMID 11399075]
- SFL1 has DNA-binding transcription factor activity, RNA polymerase II-specific; input SSN8 [physical interaction: PMID 9755175]
- SFL1 has DNA-binding transcription factor activity, RNA polymerase II-specific; input SIN4 [physical interaction: PMID 9755175]
- SFL1 has RNA polymerase II cis-regulatory region sequence-specific DNA binding [direct assay: PMID 11399075]
- SFL1 has RNA polymerase II-specific DNA-binding transcription factor binding; input CYC8 [physical interaction: PMID 11399075]
- SFL1 acts in positive regulation of transcription by RNA polymerase II [mutant phenotype: PMID 27336723]
- SFL1 acts in negative regulation of transcription by RNA polymerase II (part of negative regulation of invasive growth in response to glucose limitation) [mutant phenotype: PMID 9811878]
- SFL1 acts in negative regulation of transcription by RNA polymerase II (part of negative regulation of pseudohyphal growth) [genetic interaction: PMID 9811878]
- SFL1 has sequence-specific DNA binding [direct assay: PMID 27336723]
Other statements:
- SFL1 (located in nucleus) [direct assay: PMID 12024012]